MNXR117730: 3-oxo-23,24-bisnorchol-4-en-17-ol-22-oyl-CoA lyase

Reaction: 17-hydroxy-3-oxo-4-pregnane-20-carboxyl-CoA = propanoyl-CoA + androst-4-ene-3,17-dione
Mass and charge balanced.
Compounds:
- 17-hydroxy-3-oxo-4-pregnane-20-carboxyl-CoA (MNXM10076; metacycM:CPD-13752), C43H62N7O19P3S, charge -4, SMILES C[C@H](C(=O)SCCNC(=O)CCNC(=O)[C@H](O)C(C)(C)COP(=O)([O-])OP(=O)([O-])OC[C@H]1O[C@@H](N2C=NC3=C2N=CN=C3N)[C@H](O)[C@@H]1OP(=O)([O-])[O-])[C@@]1(O)CC[C@H]2[C@@H]3CCC4=CC(=O)CC[C@]4(C)[C@H]3CC[C@@]21C
- propanoyl-CoA (MNXM1364266; chebi:57392), C24H36N7O17P3S, charge -4, SMILES CCC(=O)SCCNC(=O)CCNC(=O)[C@H](O)C(C)(C)COP(=O)([O-])OP(=O)([O-])OC[C@H]1O[C@@H](N2C=NC3=C2N=CN=C3N)[C@H](O)[C@@H]1OP(=O)([O-])[O-]
- androst-4-ene-3,17-dione (MNXM730402; chebi:16422), C19H26O2, charge 0, SMILES C[C@]12CCC(=O)C=C1CC[C@@H]1[C@@H]2CC[C@]2(C)C(=O)CC[C@@H]12
EC numbers: 2.3.1; 2.3.1.-

The same reaction in each source database:
- MetaCyc RXN-12745: 17-hydroxy-3-oxo-4-pregnane-20-carboxyl-CoA => androstenedione + propanoyl-CoA
- Rhea 46648: 17-hydroxy-3-oxochol-4-en-22-oyl-CoA = androst-4-ene-3,17-dione + propanoyl-CoA
- ModelSEED rxn23148 (3-oxo-23,24-bisnorchol-4-en-17-ol-22-oyl-CoA lyase; RXN-12745.c): 3-oxo-23,24-bisnorchol-4-en-17-ol-22-oyl-CoA = Propionyl-CoA + Androstenedione
